Reaction: beta-D-glucose (MNXM1364060) + (E)-cinnamic acid methyl ester (MNXM1372118) = 1-O-(trans-cinnamoyl)-beta-D-glucose (MNXM1616) + methanol (MNXM729799)
Mass and charge balanced.

The same reaction in each source database:
- ModelSEED: Methanol + trans-Cinnamoyl beta-D-glucoside = beta-D-Glucose + Methyl cinnamate

Names: 1-O-trans-Cinnamoyl-beta-D-glucopyranose:alcohol O-cinnamoyltransferase; R04409; alcohol O-cinnamoyltransferase
EC numbers: 2.3.1.152 (alcohol O-cinnamoyltransferase)
Source identifiers: ModelSEED rxn15460
MetaNetX MNXR173378
